D-Fructuronate (cpd00672) in ModelSEED biochemistry

formula C6H9O7, charge -1, mass 193.0; SMILES O=C([O-])[C@H]1OC(O)(CO)[C@@H](O)[C@@H]1O; InChIKey PTCIWUZVDIQTOW-XDJBDKDSSA-M

Synonyms: D-Fructuronic acid; D-fructofuranuronate; D-fructofuranuronic acid; D-lyxo-hex-5-ulofuranosonate

KEGG C00905; MetaCyc D-fructofuranuronate; ChEBI 59863; BiGG fruur

Formed in:
- Glucuronate <=> D-Fructuronate (rxn01080, EC 5.3.1.12)
- NAD + D-Mannonate <=> NADH + H+ + D-Fructuronate (rxn01775, EC 1.1.1.57)
- H+ [outside] + D-Fructuronate [outside] <=> H+ [inside] + D-Fructuronate [inside] (rxn08538)
- D-Fructuronate [inside] <=> D-Fructuronate [outside] (rxn08539)
- beta-D-Glucuronic acid <=> D-Fructuronate (rxn15213, EC 5.3.1.12)